Relations of Homo sapiens ZNF433 in Comparative Toxicogenomics Database, through Pathway Commons

ZNF433 is affected by Aflatoxin B2 alpha [PMID 30157460]; N-Nitrosopyrrolidine [PMID 32234424]; acrylamide [PMID 32763439]; aristolochic acid A [PMID 33212167]; benzo[a]pyrene [PMID 27901495]; bisphenol A [PMID 27685785]; cisplatin [PMID 27594783]; leflunomide [PMID 28988120]; paracetamol [PMID 29067470]; urethane [PMID 28818685].